Left side:
- 2,4-dihydroxybenzoate: CHEBI:231556; formula C7H5O4, charge -1; SMILES O=C([O-])c1ccc(O)cc1O
- H(+) [hydron]: CHEBI:15378; formula H, charge 1; SMILES [H+]
Right side:
- resorcinol: CHEBI:27810; formula C6H6O2, charge 0; SMILES Oc1cccc(O)c1
- CO2 [carbon dioxide]: CHEBI:16526; formula CO2, charge 0; SMILES O=C=O
Reaction SMILES (left to right): O=C([O-])C1=CC=C(O)C=C1O.[H+]>>OC1=CC=CC(O)=C1.O=C=O
Status: approved, chemically balanced.

Enzymes curated in Swiss-Prot (1 proteins, 1 organisms):
- Arthrobacter sp: oad, Orsellinic acid decarboxylase (P0DY76; experimental; PMID:32828832)

Literature: PMID:32828832

These participants make up RHEA:80575: 2,4-dihydroxybenzoate + H(+) = resorcinol + CO2
